Relations between molecules in a Homo sapiens pathway from INOH.
Pathway Commons derived these pairs by rule from the database's reactions. Any PMIDs belong to those reactions, and may not test the pair. Where INOH names a whole class, such as kinases, every member is listed, tested or not.

Found in complexes with one another: AXIN1, DVL1, GSK3B [PMID 10906131, 11157977, 11818547, 14681455, 15972957, 23169527 and 3 more].
Found in complexes with one another: AXIN2, DVL1, GSK3B [PMID 14681455, 23169527, 25200911].
Found in complexes with one another: DVL1, FRAT1, GSK3B [PMID 14681455].
Found in complexes with one another: DVL1, FRAT2, GSK3B [PMID 14681455].
Found in complexes with one another: DVL1, FZD1.
Found in complexes with one another: DVL1, FZD10.
Found in complexes with one another: DVL1, FZD2.
Found in complexes with one another: DVL1, FZD3.
Found in complexes with one another: DVL1, FZD4.
Found in complexes with one another: DVL1, FZD5.
Found in complexes with one another: DVL1, FZD6.
Found in complexes with one another: DVL1, FZD7.
Found in complexes with one another: DVL1, FZD8.
Found in complexes with one another: DVL1, FZD9.
Found in complexes with one another: AXIN1, DVL1P1, GSK3B.
Found in complexes with one another: AXIN2, DVL1P1.
Found in complexes with one another: DVL1P1, FRAT1.
Found in complexes with one another: DVL1P1, FRAT2.
Found in complexes with one another: DVL1P1, FZD1.
Found in complexes with one another: DVL1P1, FZD10.
Found in complexes with one another: DVL1P1, FZD2.
Found in complexes with one another: DVL1P1, FZD3.
Found in complexes with one another: DVL1P1, FZD4.
Found in complexes with one another: DVL1P1, FZD5.
Found in complexes with one another: DVL1P1, FZD6.
Found in complexes with one another: DVL1P1, FZD7.
Found in complexes with one another: DVL1P1, FZD8.
Found in complexes with one another: DVL1P1, FZD9.
Found in complexes with one another: AXIN1, DVL2, GSK3B.
Found in complexes with one another: AXIN2, DVL2.
Found in complexes with one another: DVL2, FRAT1.
Found in complexes with one another: DVL2, FRAT2.
Found in complexes with one another: DVL2, FZD1.
Found in complexes with one another: DVL2, FZD10.
Found in complexes with one another: DVL2, FZD2.
Found in complexes with one another: DVL2, FZD3.
Found in complexes with one another: DVL2, FZD4.
Found in complexes with one another: DVL2, FZD5.
Found in complexes with one another: DVL2, FZD6.
Found in complexes with one another: DVL2, FZD7.
Found in complexes with one another: DVL2, FZD8.
Found in complexes with one another: DVL2, FZD9.
Found in complexes with one another: AXIN1, DVL3, GSK3B.
Found in complexes with one another: AXIN2, DVL3.
Found in complexes with one another: DVL3, FRAT1.
Found in complexes with one another: DVL3, FRAT2.
Found in complexes with one another: DVL3, FZD1.
Found in complexes with one another: DVL3, FZD10.
Found in complexes with one another: DVL3, FZD2.
Found in complexes with one another: DVL3, FZD3.
Found in complexes with one another: DVL3, FZD4.
Found in complexes with one another: DVL3, FZD5.
Found in complexes with one another: DVL3, FZD6.
Found in complexes with one another: DVL3, FZD7.
Found in complexes with one another: DVL3, FZD8.
Found in complexes with one another: DVL3, FZD9.
Found in complexes with one another: APC, AXIN1, CTNNB1, GSK3B [PMID 10906131, 11157977, 11818547, 14681455, 16188939, 23169527 and 2 more].
Found in complexes with one another: AXIN1, LRP5.
Found in complexes with one another: AXIN1, LRP6.
Found in complexes with one another: APC, AXIN2, CTNNB1 [PMID 14681455, 23169527, 25200911].
Found in complexes with one another: AXIN2, LRP5.
Found in complexes with one another: AXIN2, LRP6.

Genes (23): APC, AXIN1, AXIN2, CTNNB1, DVL1, DVL1P1, DVL2, DVL3, FRAT1, FRAT2, FZD1, FZD10, FZD2, FZD3, FZD4, FZD5, FZD6, FZD7, FZD8, FZD9, GSK3B, LRP5, LRP6

Pathway: Stabilization and accumulation of cytoplasmic beta-catenin (Canonical) ( Canonical Wnt signaling pathway Diagram )